L-serine biosynthesis in Pseudoalteromonas translucida (strain TAC 125)

Class: Amino-acid biosynthesis

Sub-pathway: L-serine from 3-phospho-D-glycerate
Step 2 of 3: Phosphoserine aminotransferase, gene serC (PSHAa1422), UniProt Q3ILA3, EC 2.6.1.52
  O-phospho-L-serine + 2-oxoglutarate = 3-phosphooxypyruvate + L-glutamate [RHEA:14329]
  4-(phosphooxy)-L-threonine + 2-oxoglutarate = (R)-3-hydroxy-2-oxo-4-phosphooxybutanoate + L-glutamate [RHEA:16573]
  Cofactors: pyridoxal 5'-phosphate
  Location: Cytoplasm
  Function: Catalyzes the reversible conversion of 3-phosphohydroxypyruvate to phosphoserine and of 3-hydroxy-2-oxo-4-phosphonooxybutanoate to phosphohydroxythreonine.
  Evidence for the pathway: by sequence model
